# BPSL1304 regulon

Organism: Burkholderia sp. 383
Source: RegPrecise 3
Regulator type: Transcription factor
Regulation mode: repressor
Size: 6 genes in 1 operons
Method: comparative genomics reconstruction; positions are relative to the first gene's start codon

Regulated operons:
Operon BPSL1304-RSc1791-RSc1792-RSc1793-RSc1794-RSc1795
  Site: GGCCGAAAACGTTTACATCG at -29 (score 6.2)
  BPSL1304 (Bcep18194_A4344): Predicted sugar utilization transcriptional regulator, LacI family
  RSc1791 (Bcep18194_A4343): Predicted sugar ABC transporter, substrate-binding protein
  RSc1792 (Bcep18194_A4342): Predicted sugar ABC transporter, permease protein 1
  RSc1793 (Bcep18194_A4341): Predicted sugar ABC transporter, permease protein 2
  RSc1794 (Bcep18194_A4340): Predicted sugar ABC transporter, ATP-binding protein
  RSc1795 (Bcep18194_A4339): 3',5'-cyclic-nucleotide phosphodiesterase (EC 3.1.4.17)

Biological process: Sugar utilization
Regulator family: LacI
Regulator locus tag: Bcep18194_A4344
Regulog: BPSL1304 - Burkholderia
